UMP biosynthesis via de novo pathway in Cereibacter sphaeroides (strain ATCC 17023 / DSM 158 / JCM 6121 / CCUG 31486 / LMG 2827 / NBRC 12203 / NCIMB 8253 / ATH 2.4.1.) (Rhodobacter sphaeroides)

Class: Pyrimidine metabolism

Sub-pathway: (S)-dihydroorotate from bicarbonate
Step 2 of 3: Aspartate carbamoyltransferase catalytic subunit, gene pyrB (RHOS4_26170), UniProt Q3IZ49, EC 2.1.3.2
  carbamoyl phosphate + L-aspartate = N-carbamoyl-L-aspartate + phosphate + H(+) [RHEA:20013]
  Function: Catalyzes the condensation of carbamoyl phosphate and aspartate to form carbamoyl aspartate and inorganic phosphate, the committed step in the de novo pyrimidine nucleotide biosynthesis pathway.
  Evidence for the pathway: by sequence model

Sub-pathway: orotate from (S)-dihydroorotate (quinone route)
Step 1 of 1: Dihydroorotate dehydrogenase (quinone), gene pyrD (RHOS4_25720), UniProt Q3IZ94, EC 1.3.5.2
  (S)-dihydroorotate + a quinone = orotate + a quinol [RHEA:30187]
  Cofactors: FMN
  Location: Cell membrane; Peripheral membrane protein
  Evidence for the pathway: by sequence model

Sub-pathway: UMP from orotate
Step 1 of 2: Orotate phosphoribosyltransferase, gene pyrE (RHOS4_05110), UniProt Q3J555, EC 2.4.2.10
  orotidine 5'-phosphate + diphosphate = orotate + 5-phospho-alpha-D-ribose 1-diphosphate [RHEA:10380]
  Cofactors: Mg(2+)
  Function: Catalyzes the transfer of a ribosyl phosphate group from 5-phosphoribose 1-diphosphate to orotate, leading to the formation of orotidine monophosphate (OMP).
  Evidence for the pathway: by sequence model
Step 2 of 2: Orotidine 5'-phosphate decarboxylase, gene pyrF (RHOS4_30160), UniProt Q3IY00, EC 4.1.1.23
  orotidine 5'-phosphate + H(+) = UMP + CO2 [RHEA:11596]
  Evidence for the pathway: by sequence model
